EC 2.4.1.388: glucosylgalactose phosphorylase (BRENDA)

Protein in Paenibacillus polymyxa: studied in [De Doncker 2021]
Natural substrates and products in Paenibacillus polymyxa: alpha-D-glucopyranose 1-phosphate + D-galactopyranose <=> beta-D-glucosyl-(1->4)-D-galactose + phosphate [De Doncker 2021]; beta-D-glucosyl-(1->4)-D-galactose + phosphate <=> alpha-D-glucopyranose 1-phosphate + D-galactopyranose [De Doncker 2021]
Substrates and products in Paenibacillus polymyxa: alpha-D-glucopyranose 1-phosphate + L-arabinose <=> ? [De Doncker 2021]
KM in Paenibacillus polymyxa: 2.7 mM for beta-D-glucosyl-(1->4)-D-galactose (at pH 6.5 and 40°C) [De Doncker 2021]; 5 mM for alpha-D-glucopyranose 1-phosphate (at pH 6.5 and 40°C) [De Doncker 2021]; 6.7 mM for D-galactopyranose (at pH 6.5 and 40°C) [De Doncker 2021]; 17 mM for phosphate (at pH 6.5 and 40°C) [De Doncker 2021]; 39 mM for L-arabinose (at pH 6.5 and 40°C) [De Doncker 2021]
kcat in Paenibacillus polymyxa: 3-6 s-1 for beta-D-glucosyl-(1->4)-D-galactose (at pH 6.5 and 40°C) [De Doncker 2021]; 34 s-1 for phosphate (at pH 6.5 and 40°C) [De Doncker 2021]; 57 s-1 for D-galactopyranose (at pH 6.5 and 40°C) [De Doncker 2021]; 69 s-1 for alpha-D-glucopyranose 1-phosphate (at pH 6.5 and 40°C) [De Doncker 2021]; 151 s-1 for L-arabinose (at pH 6.5 and 40°C) [De Doncker 2021]
kcat/KM in Paenibacillus polymyxa: 2 mM-1 s-1 for phosphate (at pH 6.5 and 40°C) [De Doncker 2021]; 3.9 mM-1 s-1 for L-arabinose (at pH 6.5 and 40°C) [De Doncker 2021]; 8.5 mM-1 s-1 for D-galactopyranose (at pH 6.5 and 40°C) [De Doncker 2021]; 13.3 mM-1 s-1 for beta-D-glucosyl-(1->4)-D-galactose (at pH 6.5 and 40°C) [De Doncker 2021]; 13.8 mM-1 s-1 for alpha-D-glucopyranose 1-phosphate (at pH 6.5 and 40°C) [De Doncker 2021]
Subunits in Paenibacillus polymyxa: x * 89400, calculated from amino acid sequence [De Doncker 2021]
Names used in Paenibacillus polymyxa: 4-O-beta-D-glucosyl-D-galactose phosphorylase [De Doncker 2021]; GGalP [De Doncker 2021]

References:
[De Doncker 2021] De Doncker, M.; De Graeve, C.; Franceus, J.; Beerens, K.; Kren, V.; Pelantova, H.; Vercauteren, R.; Desmet, T. Exploration of GH94 sequence space for enzyme discovery reveals a novel glucosylgalactose phosphorylase specificity (2021), ChemBioChem, 22, 3319-3325 .